GLUD1 (glutamate dehydrogenase 1)
Signalling relations curated in SPIKE. Organism: Homo sapiens.

- Upstream: MYC activates (+) GLUD1 by transcription regulation. MYC putative target genes [Zeller 2006, PMID 17093053]
- Interacts with: KPNA6 (IP) [PMID 16713569]; TRAF6 (Y2H) [PMID 17145710, 17353931]; KPNA5 (IP) [PMID 16713569]; MAP3K14 (Y2H) [PMID 14743216, 17145710]; MAP4K4 [PMID 14743216]; MAP3K1 (Y2H) [PMID 14743216, 17145710]